# TNF-alpha/NF-kappa B signaling complex 7

Organism: Homo sapiens
Source: CORUM
Purification: tandem affinity purification
Reference: PMID 14743216

Subunits (8):
- MAP3K7 (mitogen-activated protein kinase kinase kinase 7): Mitogen-activated protein kinase kinase kinase 7
- TAB1 (TGF-beta activated kinase 1 (MAP3K7) binding protein 1): TGF-beta-activated kinase 1 and MAP3K7-binding protein 1
- TAB3 (TGF-beta activated kinase 1 (MAP3K7) binding protein 3): TGF-beta-activated kinase 1 and MAP3K7-binding protein 3
- CDC37 (cell division cycle 37, HSP90 cochaperone): Hsp90 co-chaperone Cdc37
- HSP90AB1 (heat shock protein 90 alpha family class B member 1): Heat shock protein HSP 90-beta
- TAB2 (TGF-beta activated kinase 1 (MAP3K7) binding protein 2): TGF-beta-activated kinase 1 and MAP3K7-binding protein 2
- HSP90AA1 (heat shock protein 90 alpha family class A member 1): Heat shock protein HSP 90-alpha
- FKBP5 (FKBP prolyl isomerase 5): Peptidyl-prolyl cis-trans isomerase FKBP5

Functions: cytokine activity; canonical NF-kappaB signal transduction
